POFUT1 (Homo sapiens): relations recorded in Comparative Toxicogenomics Database
Gene-to-gene relations here were derived automatically, often by joining two papers through a shared chemical. They need not mean that one gene acts on the other.

POFUT1 has its expression controlled by ESR1 [PMID 20884965]; FGF2 [PMID 37664457]; PPARA [PMID 19710929].
POFUT1 has its state changed by OGA.
POFUT1 is affected by 2-methylcholine [PMID 21179406]; N(alpha)-methyl-L-tryptophan [PMID 31054353]; aflatoxin B1 [PMID 27153756]; bisphenol A [PMID 33376534, 34186270, 37567409]; calcitriol [PMID 16002434]; chloropicrin [PMID 26352163]; copper(II) sulfate [PMID 19549813]; crocidolite asbestos [PMID 29523930]; enzalutamide [PMID 30940724]; enzyme inhibitor [PMID 23301498]; genistein [PMID 20884965]; ivermectin [PMID 32959892]; pirinixic acid [PMID 19710929]; progesterone [PMID 18037150]; silicon dioxide [PMID 25351596]; sodium arsenite [PMID 34032870]; valproic acid [PMID 29154799].